MNXR143652: reaction in the MetaNetX namespace

Reaction: 1,4-dihydroxy-6-naphthoate (MNXM6586) = Menaquinone (MNXM97071)
Not balanced or not checked.
Compounds:
- 1,4-dihydroxy-6-naphthoate (MNXM6586; chebi:64254), C11H7O4, charge -1, SMILES O=C([O-])C1=CC2=C(O)C=CC(O)=C2C=C1
- Menaquinone (MNXM97071; keggC:C00828), C21H24O2, charge 0, SMILES CC(C)=CCC/C(C)=C/CC1=C(C)C(=O)C2=CC=CC=C2C1=O

The same reaction in each source database:
- KEGG R08596: 1,4-Dihydroxy-6-naphthoate <=> Menaquinone
